Pathway figure: Nrf2 in Cancer, Detoxifying Enzymes and Cell Death Programs
Paper: Nrf2 in Cancer, Detoxifying Enzymes and Cell Death Programs. Tabitha Jenkins, et al. Antioxidants (Basel). 2021 Jul;10(7):1030. PMC8300779, F2
Possible Homo sapiens genes, matched automatically to the figure's text: VV, RBX1, KEAP1, CUL3

Caption: Canonical activation of the Nrf2 pathway. Nrf2 is constitutively bound by Keap1 through the DLG and ETGE motifs that serve as hinge and latch. Keap1 interacts with Cul3/Rbx1 and targets Nrf2 for proteosomal degradation. Under oxidative conditions, Keap1 can be modified at critical cysteines highlighted by a star. This inactivates the ubiquitin ligase complex by either dissociating Cul3 or a yet to be discovered mechanism. P62 can compete with the DLG motif of Nrf2 following the hinge and latch mechanism, thereby preventing ubiquitination. The newly synthesised Nrf2 molecules can translocate into the nucleus where they bind the CsMBE sequences with sMaf proteins. Nrf2 can be acetylated by CBP/P300 to increase the sequence specificity and transcriptional output. Nrf2, acetylated or not, recruits the Mediator complex and the RNA polymerase II transcriptional machinery.
